CD22 structure and signaling pathway
Inotuzumab ozogamicin in clinical development for acute lymphoblastic leukemia and non-Hodgkin lymphoma. Amandeep Aujla, et al. Biomark Res. 2019;7:9. PMC6458768, F1

CD22 structure and signaling pathway. CD22 molecule is a transmembrane protein from SIGLEC (Sialic acid-binding immunoglobulin-type lectins) family. It has three parts: (i) V-type Ig domain with sia-binding site, (ii) C1-type Ig domain, (iii) C2-type Ig domain. The CD22 intracellular region contains ITIMs (Immunoreceptor tyrosine-based inhibitory motifs). The tyrosine residues of the ITIMs become phosphorylated with the ligand binding, which leads to activation of SHP-1 (Src homology region 2 domain-containing phosphatase-1), SHP-2 (Src homology region 2 domain-containing phosphatase-2), SHIP-1 ((Src homology region 2 domain-containing inositol 5′ polyphosphatase-1). These phosphatases act as negative regulators for down-streaming signaling from B-cell receptors

Candidate Homo sapiens genes, from OCR of the figure and alias matching: BCR, CD22, VV
